Sources of carbon, energy, and reducing power for FAS in Alex embryos
A Combined Metabolomics and Fluxomics Analysis Identifies Steps Limiting Oil Synthesis in Maize Embryos. Jean-Christophe Cocuron, et al. Plant Physiol. 2019 Nov;181(3):961-975. PMC6836839, F5

Sources of carbon, energy, and reducing power for FAS in Alex embryos. In this simplified overview of the pathway occurring in the maize plastid, the thickness of the blue arrows is proportional to the net flux values. The gray callout presents the requirements for FAS, while the white callouts present the reactions furnishing the carbon, energy, and reducing power. Units are nanomoles per hour per embryo. p, plastidic; P5P, pentose-5-P; E4P, erythrose-4-P; PYR, pyruvate; MAL, malate; AcCoA, acetyl CoA.

Text mining of the figure suggests these Homo sapiens genes: MAL
